# HrcA regulon

Organism: Thermus thermophilus HB27
Source: RegPrecise 3
Regulator type: Transcription factor
Regulation mode: repressor
Size: 3 genes in 2 operons
Method: comparative genomics reconstruction; positions are relative to the first gene's start codon

Regulated operons:
- groS-groL. Site: TTGACACTCTCACCCTTTGGGCGTCAA at -41 (score 7). Genes: groS (TTC1713): Heat shock protein 60 family co-chaperone GroES; groL (TTC1714): Heat shock protein 60 family chaperone GroEL.
- COG2331. Site: TTGACACTCAAGAAGGCTAAGCGTCAA at -50 (score 6.4). Genes: COG2331 (TTC1246): Conserved hypothetical protein.

Biological process: Heat shock response
Effector: Heat shock
Regulator family: HrcA
Regulator locus tag: TTC1948
Regulog: HrcA - Deinococcus-Thermus
